Regulator: rivaroxaban
Type: chemical
Organism: Homo sapiens
Identifier: CHEBI:68579

Targets:
1. rivaroxaban (chemical) down-regulates F10 by chemical inhibition. Other